Source: MetaCyc pathway diagram

Processes:
1. coenzyme A + ATP + pimelate => diphosphate + pimeloyl-CoA + AMP
   catalysed by: BioW (needs or is activated by Mg2+); PauA; BioW
2. H+ + pimeloyl-CoA + ala => CO2 + 8-amino-7-oxononanoate + coenzyme A
   catalysed by: BioF; BioF (needs or is activated by PLP) (inhibited by trifluoroalanine, cys); BioF (needs or is activated by PLP) (inhibited by D-ala)
3. 8-amino-7-oxononanoate + lys <=> allysine + 7,8-diaminopelargonate
   catalysed by: BioA; BioK
4. 7,8-diaminopelargonate + CO2 + ATP => phosphate + 3 H+ + ADP + dethiobiotin
   catalysed by: BioD; BioD (needs or is activated by Mg2+) (inhibited by ADP)
5. dethiobiotin + 2 SAM + a sulfurated [sulfur carrier] + 2 a reduced [2Fe-2S] ferredoxin => 2 5'-deoxyadenosine + 2 met + biotin + an unsulfurated [sulfur carrier] + 2 an oxidized [2Fe-2S] ferredoxin
   catalysed by: BioB; biotin synthase (inhibited by acidomycin [mitochondrial membrane part]); BioB (needs or is activated by a [4Fe-4S] iron-sulfur cluster, a [2Fe-2S] iron-sulfur cluster) (inhibited by 5'-deoxyadenosine, met, SAH, sinefungin)

Pathway name: biotin biosynthesis II

Identifier: PWY-5005
